MNXR203527: valine amidinotransferase

Reaction: N-amidino-L-isoleucine + L-ornithine = L-isoleucine + L-arginine
Mass and charge balanced.
Compounds:
- N-amidino-L-isoleucine (MNXM1411982; chebi:232116), C7H15N3O2, charge 0, SMILES CC[C@H](C)[C@H](NC(N)=[NH2+])C(=O)[O-]
- L-ornithine (MNXM741175; chebi:46911), C5H13N2O2, charge 1, SMILES [NH3+]CCC[C@H]([NH3+])C(=O)[O-]
- L-isoleucine (MNXM728337; chebi:58045), C6H13NO2, charge 0, SMILES CC[C@H](C)[C@H]([NH3+])C(=O)[O-]
- L-arginine (MNXM739527; chebi:32682), C6H15N4O2, charge 1, SMILES NC(=[NH2+])NCCC[C@H]([NH3+])C(=O)[O-]
EC numbers: 2.1.4.4 (valine amidinotransferase)

The same reaction in each source database:
- Rhea 82223: L-isoleucine + L-arginine = N-amidino-L-isoleucine + L-ornithine
